# ING5 (inhibitor of growth family member 5)

Organism: Homo sapiens
Source: CollecTRI2
Regulator class: candidate transcription cofactor
Content: signed links from curated resources and from text mining of abstracts (ExTRI2); counts in brackets are statements of an increase or a decrease

Activated targets (18):
- AIFM1 (apoptosis inducing factor mitochondria associated 1): ExTRI2; PMID 27409347
- ATG13 (autophagy related 13): ExTRI2; PMID 27409347
- ATG14 (autophagy related 14): ExTRI2; PMID 27409347
- BAX (BCL2 associated X, apoptosis regulator): ExTRI2 (2 up, 0 down); PMID 36425530, 23576563, 29416718
- BECN1 (beclin 1): ExTRI2; PMID 27409347
- CDC25C (cell division cycle 25C): ExTRI2; PMID 35747809
- CDK1 (cyclin dependent kinase 1): ExTRI2; PMID 27409347
- CDKN1A (cyclin dependent kinase inhibitor 1A): ExTRI2 (2 up, 0 down); PMID 36425530, 12750254, 29416718, 30091530
- CYCS (cytochrome c, somatic): ExTRI2; PMID 27409347
- GADD45A (growth arrest and DNA damage inducible alpha): ExTRI2; PMID 36425530, 23576563
- MAP1LC3B (microtubule associated protein 1 light chain 3 beta): ExTRI2; PMID 27409347
- OLIG2 (oligodendrocyte transcription factor 2): ExTRI2; PMID 28925404
- PDP1 (pyruvate dehydrogenase phosphatase catalytic subunit 1): ExTRI2; PMID 27409347
- PFKM (phosphofructokinase, muscle): ExTRI2; PMID 27409347
- PLIN2 (perilipin 2): ExTRI2; PMID 27409347
- POU5F1 (POU class 5 homeobox 1): ExTRI2; PMID 28925404
- TP53 (tumor protein p53): ExTRI2 (2 up, 0 down); PMID 21177815, 31475765, 12750254
- VEGFA (vascular endothelial growth factor A): ExTRI2; PMID 35747809

Repressed targets (20):
- CDH1 (cadherin 1): ExTRI2 (1 up, 2 down); PMID 25938545, 30810286, 28903339
- CDH2 (cadherin 2): ExTRI2 (0 up, 3 down); PMID 25938545, 30810286, 28903339
- CXCL12 (C-X-C motif chemokine ligand 12): ExTRI2; PMID 34520285
- BMP2 (bone morphogenetic protein 2): ExTRI2; PMID 25938545
- SNAI2 (snail family transcriptional repressor 2): ExTRI2 (0 up, 3 down); PMID 25938545, 30810286, 28903339
- TWIST1 (twist family bHLH transcription factor 1): ExTRI2 (0 up, 2 down); PMID 28903339, 30810286
- CEACAM6 (CEA cell adhesion molecule 6): ExTRI2; PMID 25938545
- FBXW7 (F-box and WD repeat domain containing 7): ExTRI2; PMID 29137236
- CDH11 (cadherin 11): ExTRI2; PMID 25938545
- UCA1 (urothelial cancer associated 1): ExTRI2; PMID 30353369
- BCL2 (BCL2 apoptosis regulator): ExTRI2; PMID 27409347
- MDK (midkine): ExTRI2; PMID 32308564
- SNAI1 (snail family transcriptional repressor 1): ExTRI2 (1 up, 3 down); PMID 37249332, 25938545, 30810286, 28903339
- CTNNB1 (catenin beta 1): ExTRI2 (0 up, 3 down); PMID 27409347, 30810286
- XIAP (X-linked inhibitor of apoptosis): ExTRI2; PMID 27409347
- SMAD3 (SMAD family member 3): ExTRI2 (0 up, 2 down); PMID 30810286, 28903339
- IL6 (interleukin 6): ExTRI2; PMID 34520285
- CDK2 (cyclin dependent kinase 2): ExTRI2 (1 up, 1 down); PMID 22384930, 24254310
- AKT1 (AKT serine/threonine kinase 1): ExTRI2 (0 up, 4 down); PMID 31475765, 29326045, 32308564
- MMP9 (matrix metallopeptidase 9): ExTRI2 (1 up, 1 down); PMID 29326045, 35747809

Targets with no sign in the literature, given a positive sign by the database's default rules (5):
- CCND1 (cyclin D1): ExTRI2; PMID 30091530
- DCTN6 (dynactin subunit 6): ExTRI2; PMID 30091530
- IFI27 (interferon alpha inducible protein 27): ExTRI2; PMID 36425530
- MYC (MYC proto-oncogene, bHLH transcription factor): ExTRI2; PMID 30091530
- NANOG (Nanog homeobox): ExTRI2; PMID 30091530
